Regulon: ArgR regulon
Species: Chlorobium chlorochromatii CaD3
Database: RegPrecise 3
Biological process: Arginine biosynthesis
Effector: Arginine
Regulator family: ArgR
Regulator locus tag: Cag_0776
Regulog: ArgR - Chlorobiales
Regulator type: Transcription factor
Regulation mode: repressor (activator)
Size: 6 genes in 1 operons
Method: comparative genomics reconstruction; positions are relative to the first gene's start codon

Regulated operons:
- argC-argJ-argB-argF-argR-argG. Site: TGAATATTTATTCA at -146 (score 5.5). Genes: argC (Cag_0772): N-acetyl-gamma-glutamyl-phosphate reductase (EC 1.2.1.38); argJ (Cag_0773): Glutamate N-acetyltransferase (EC 2.3.1.35) / N-acetylglutamate synthase (EC 2.3.1.1); argB (Cag_0774): Acetylglutamate kinase (EC 2.7.2.8); argF (Cag_0775): Ornithine carbamoyltransferase (EC 2.1.3.3); argR (Cag_0776): Arginine metabolism transcriptional regulator ArgR, ArgR family; argG (Cag_0777): Argininosuccinate synthase (EC 6.3.4.5).
